DTMP biosynthesis via salvage pathway in Pectobacterium atrosepticum (strain SCRI 1043 / ATCC BAA-672) (Erwinia carotovora subsp. atroseptica)

Class: Pyrimidine metabolism

Sub-pathway: dTMP from thymine
Step 1 of 2: Thymidine phosphorylase, gene deoA (ECA0728), UniProt Q6D991, EC 2.4.2.4
  thymidine + phosphate = 2-deoxy-alpha-D-ribose 1-phosphate + thymine [RHEA:16037]
  Function: The enzymes which catalyze the reversible phosphorolysis of pyrimidine nucleosides are involved in the degradation of these compounds and in their utilization as carbon and energy sources, or in the rescue of pyrimidine bases for nucleotide synthesis.
  Evidence for the pathway: by sequence model
